Ubiquinone biosynthesis in Caenorhabditis briggsae

Class: Cofactor biosynthesis

Member: Ubiquinone biosynthesis protein coq-4, mitochondrial, gene coq-4, UniProt C0HL93, EC 4.1.1.130
  a 4-hydroxy-3-methoxy-5-(all-trans-polyprenyl)benzoate + H(+) = a 2-methoxy-6-(all-trans-polyprenyl)phenol + CO2 [RHEA:81179]
  Cofactors: Zn(2+)
  Location: Mitochondrion inner membrane; Peripheral membrane protein; Matrix side
  Function: Lyase that catalyzes the C1-decarboxylation of 4-hydroxy-3-methoxy-5-(all-trans-polyprenyl)benzoic acid into 2-methoxy-6-(all-trans-polyprenyl)phenol during ubiquinone biosynthesis.
  Evidence for the pathway: by sequence model
